MNXR160103: O-antigen group O:6 14 polymerase yielding a long O antigen chain length (25 repeat units)

Reaction: Periplasmic O antigen group O:6 14 polysaccharide with a long chain length (25 repeat units) (MNXM1092405) + 24 undecaprenyl diphosphate (MNXM1364680) = 25 Periplasmic O antigen group O:6 14 repeat unit on undecaprenyl diphosphate carrier (MNXM1094391)
Not balanced or not checked.
Compounds:
- Periplasmic O antigen group O:6 14 polysaccharide with a long chain length (25 repeat units) (MNXM1092405; biggM:OA6_14__L)
- undecaprenyl diphosphate (MNXM1364680; chebi:53042), C55H92O7P2, charge 0, SMILES CC(C)=CCCC(C)=CCCC(C)=CCCC(C)=CCCC(C)=CCCC(C)=CCCC(C)=CCCC(C)=CCCC(C)=CCCC(C)=CCCC(C)=CCOP(=O)(O)OP(=O)(O)O
- Periplasmic O antigen group O:6 14 repeat unit on undecaprenyl diphosphate carrier (MNXM1094391; biggM:udcpdglcnac_b1_3_man_a1_2_man_a1_2_man)

The same reaction in each source database:
- BiGG OA6_14PL (O-antigen group O:6 14 polymerase yielding a long O antigen chain length (25 repeat units)): 24 Undecaprenyl diphosphate + Periplasmic O antigen group O:6 14 polysaccharide with a long chain length (25 repeat units) = 25 Periplasmic O antigen group O:6 14 repeat unit on undecaprenyl diphosphate carrier
